# Staphylococcus phage nucleotidyltransferase
KEGG ortholog K27916

[Functional classification]
- KEGG Orthology (KO) > Not Included in Pathway or Brite > Unclassified: genetic information processing > Viral proteins
